MNXR203490: reaction in the MetaNetX namespace

Reaction: 2 oxidized [2Fe-2S]-[ferredoxin] (MNXM1089881) + 2'-N,N-dihydroxynocardicin C (MNXM164074) + H2O (WATER) = 2 reduced [2Fe-2S]-[ferredoxin] (MNXM1089882) + 2'-N-hydroxynocardicin C (MNXM164075) + O2 (MNXM735438)
Not balanced or not checked.
Compounds:
- oxidized [2Fe-2S]-[ferredoxin] (MNXM1089881; rheaG:10000)
- 2'-N,N-dihydroxynocardicin C (MNXM164074; chebi:231962), C23H25N4O10, charge -1, SMILES [NH3+][C@H](CCOC1=CC=C([C@H](C(=O)N[C@H]2CN([C@@H](C(=O)[O-])C3=CC=C(O)C=C3)C2=O)N(O)O)C=C1)C(=O)[O-]
- H2O (WATER; mnx:WATER), H2O, charge 0, SMILES [H]O[H]
- reduced [2Fe-2S]-[ferredoxin] (MNXM1089882; rheaG:10001)
- 2'-N-hydroxynocardicin C (MNXM164075; chebi:231961), C23H25N4O9, charge -1, SMILES [NH3+][C@H](CCOC1=CC=C([C@@H](NO)C(=O)N[C@H]2CN([C@@H](C(=O)[O-])C3=CC=C(O)C=C3)C2=O)C=C1)C(=O)[O-]
- O2 (MNXM735438; chebi:15379), O2, charge 0, SMILES O=O

The same reaction in each source database:
- Rhea 82039: 2'-N-hydroxynocardicin C + 2 reduced [2Fe-2S]-[ferredoxin] + O2 + 2 H(+) = 2'-N,N-dihydroxynocardicin C + 2 oxidized [2Fe-2S]-[ferredoxin] + H2O
